MNXR166820: 1-acylglycerophosphoethanolamine O-acyltransferase

Reaction: a 1-acyl-sn-glycero-3-phosphoethanolamine (MNXM1107784) + an acyl-CoA (MNXM729257) = a 1,2-diacyl-sn-glycero-3-phosphoethanolamine (MNXM1108118) + CoA (MNXM727276)
Not balanced or not checked.
Compounds:
- a 1-acyl-sn-glycero-3-phosphoethanolamine (MNXM1107784; chebi:64381), C6H13NO7P*, charge 0, SMILES [*]C(=O)OC[C@@H](O)COP(=O)([O-])OCC[NH3+]
- an acyl-CoA (MNXM729257; chebi:58342), C22H31N7O17P3S*, charge -4, SMILES [*]C(=O)SCCNC(=O)CCNC(=O)[C@H](O)C(C)(C)COP(=O)([O-])OP(=O)([O-])OC[C@H]1O[C@@H](N2C=NC3=C2N=CN=C3N)[C@H](O)[C@@H]1OP(=O)([O-])[O-]
- a 1,2-diacyl-sn-glycero-3-phosphoethanolamine (MNXM1108118; chebi:64612), C7H12NO8P*2, charge 0, SMILES [*]C(=O)OC[C@H](COP(=O)([O-])OCC[NH3+])OC([*])=O
- CoA (MNXM727276; chebi:57287), C21H32N7O16P3S, charge -4, SMILES CC(C)(COP(=O)([O-])OP(=O)([O-])OC[C@H]1O[C@@H](N2C=NC3=C2N=CN=C3N)[C@H](O)[C@@H]1OP(=O)([O-])[O-])[C@@H](O)C(=O)NCCC(=O)NCCS
EC numbers: 2.3.1.n7 (1-acylglycerophosphoethanolamine O-acyltransferase)

The same reaction in each source database:
- Rhea 32995: a 1-acyl-sn-glycero-3-phosphoethanolamine + an acyl-CoA = a 1,2-diacyl-sn-glycero-3-phosphoethanolamine + CoA
